Organism: Homo sapiens
Category: Protein Pathway / Stress-Activated Signaling; Immunological; Cytokine Signaling; Cellular Response

Description
Tumour necrosis factor alpha (TNF-a) is a cytokine that activates TNF rector 1 (TNFR1) signalling complex. TNFR1 mediates cell death signalling and inflammation in response to cytokines, bacteria and cellular stress. The classical NFkB pathway involves activation of TNF receptor associated factor 2, receptor interacting serine/threonine protein kinase and death domains which activate the IKK complex, phosphorylating the IKB proteins triggering their degradation resulting in NF-kB dimers dissociation and release. Caspase 2 interacts with TNF-receptor associated factor 2 and receptor interacting serine/threonine protein kinase to activate NFkB. Mitogen activated protein kinases of the MAP3K family are also involved in TNFR1-mediated IKK activation. Mitogen activated kinases can phosphorylate IKK to activate it as well. Activation of Mitogen-activated protein kinase 8 and 14 are involved in the cross-talk of other inflammatory pathways.

Regulation
Tumor necrosis factor receptor superfamily, member 1A (TANK, RIPK1, MAP3K1, MAP4K2, CRADD, TRAF2, TRADD, CASP2) activates (+) Mitogen-activated protein kinase 14 (MAPK14)
Tumor necrosis factor activates (+) Tumor necrosis factor receptor superfamily, member 1A (TRAF2, CRADD, TANK, MAP4K2, CASP2, RIPK1, MAP3K1, TRADD)
Mitogen-activated protein kinase 14 (MAPK14) activates (+) I-kappa-B kinase (IKK) complex (IKBKB, CHUK, IKBKG)
NFKB (NFKB1, NFKBIA) activates (+) NF-κB
I-kappa-B kinase (IKK) complex (IKBKB, CHUK, IKBKG) activates (+) NFKB (NFKB1, NFKBIA)
NFKB activates (+) NF-kappa-B inhibitor alpha (NFKBIA)
Mitogen-activated protein kinase kinase kinase 1 (MAP3K1) activates (+) I-kappa-B kinase (IKK) complex (IKBKB, CHUK, IKBKG)
MEK4-MEK7 (MAP2K4, MAP2K7) activates (+) Mitogen-activated protein kinase 8 (MAPK8)
Mitogen-activated protein kinase kinase kinase 1 (MAP3K1) activates (+) MEK4-MEK7 (MAP2K4, MAP2K7)
Mitogen-activated protein kinase 8 (MAPK8) activates (+) Transcription factor AP-1 (JUN)
MEK3-MEK6 (MAP2K3, MAP2K6) activates (+) Mitogen-activated protein kinase 14 (MAPK14)
Mitogen-activated protein kinase kinase kinase 1 (MAP3K1) activates (+) MEK3-MEK6 (MAP2K3, MAP2K6)
Mitogen-activated protein kinase 14 (MAPK14) activates (+) activating transcription factor 1

Proteins
Dual specificity mitogen-activated protein kinase kinase 7 (MAP2K7, O14733); Cyclic AMP-dependent transcription factor ATF-1 (ATF1, P18846); Dual specificity mitogen-activated protein kinase kinase 4 (MAP2K4, P45985); Caspase-2 (CASP2, P42575); Death domain-containing protein CRADD (CRADD, P78560); Mitogen-activated protein kinase kinase kinase kinase 2 (MAP4K2, Q12851); NF-kappa-B inhibitor alpha (NFKBIA, P25963); Dual specificity mitogen-activated protein kinase kinase 6 (MAP2K6, P52564); Receptor-interacting serine/threonine-protein kinase 1 (RIPK1, Q13546); Mitogen-activated protein kinase kinase kinase 1 (MAP3K1, Q13233); Inhibitor of nuclear factor kappa-B kinase subunit beta (IKBKB, O14920); Inhibitor of nuclear factor kappa-B kinase subunit alpha (CHUK, O15111); Mitogen-activated protein kinase 14 (MAPK14, Q16539); Tumor necrosis factor (TNF, P01375); NF-kappa-B essential modulator (IKBKG, Q9Y6K9); Nuclear factor NF-kappa-B p105 subunit (NFKB1, P19838); NF-κB; Mitogen-activated protein kinase 8 (MAPK8, P45983); TNF receptor-associated factor 2 (TRAF2, Q12933); Dual specificity mitogen-activated protein kinase kinase 3 (MAP2K3, P46734); Transcription factor AP-1 (JUN, P05412); Tumor necrosis factor receptor type 1-associated DEATH domain protein (TRADD, Q15628); TRAF family member-associated NF-kappa-B activator (TANK, Q92844)

References
PMID 29382797, PMID 21232017, PMID 11994493, PMID 15590671, PMID 10202016, PMID 2009860, PMID 16829952, PMID 21129722, PMID 15372022, PMID 9808624, PMID 16554811, PMID 15489334

Pathway: TNF/Stress Related Signaling (SMP0063792, PW064784)